# 1-(4-Hydroxyphenylazo)-2-naphthol
KEGG compound C20281
Also called: 4'-OH-Sudan I

Properties
- Formula: C16H12N2O2
- Exact mass: 264.0899
- Mol weight: 264.28

Pathways
- Chemical carcinogenesis - DNA adducts (map05204)

Cross-references
- PubChem: 163312021
